Urea degradation in Acinetobacter baumannii (strain AB307-0294)

Class: Nitrogen metabolism

Sub-pathway: CO(2) and NH(3) from urea (urease route)
Step 1 of 1: Urease subunit gamma, gene ureA (ABBFA_002597), UniProt B7GXU5, EC 3.5.1.5
  urea + 2 H2O + H(+) = hydrogencarbonate + 2 NH4(+) [RHEA:20557]
  Location: Cytoplasm
  Evidence for the pathway: by sequence model
Step 1 of 1: Urease subunit beta, gene ureB (ABBFA_002596), UniProt B7GXU4, EC 3.5.1.5
  urea + 2 H2O + H(+) = hydrogencarbonate + 2 NH4(+) [RHEA:20557]
  Location: Cytoplasm
  Evidence for the pathway: by sequence model
